Relations of Homo sapiens LINC01099 in Comparative Toxicogenomics Database, through Pathway Commons

LINC01099 is affected by triclosan [PMID 30510588].